Automatic matches of the figure's words to Homo sapiens gene names (unchecked): CDKN1A, ELK1, CAMK2A, CRK, MAP2K1, EREG, MAPK8, MAP2K4, PIK3R3, PIK3R2, PIK3R5, MTOR, PIK3CG, PAK4, PAK2, PAK1, NRG4, PIK3R1, PRKCA, AKT3, CAMK2G, EGFR, HBEGF, ERBB2, GSK3B, STAT5B, NCK1, EGF, NRG3, CRKL, PAK3, SOS2, PAK6, SHC4, SHC3, BTC, SHC1, RAF1, RPS6KB2, CBLB, PRKCG, CDKN1B, AREG, KRAS, AKT2, MAPK1, PLCG2, ABL1, PIK3CB, CAMK2D, NRG2, NRG1, RPS6KB1, SOS1, NCK2, GAB1, ABL2, PRKCB, ERBB4, MAPK10, JUN, GRB2, ERBB3, TGFA, PIK3CA, PTK2, STAT5A, CBL, BRAF, SRC

Caption: Involvement of circRNAs in the ErbB signaling pathway. (A) miRNA-ceRNA network of the ErbB signaling pathway. (B) Subnetwork consisting of circRNAs (hsa_circ_0008287 and hsa_circ_0005027)/miRNAs (hsa-miR-548c-3p) and ErbB pathway genes. (C) hsa_circ_0008287 and hsa_circ_0005027 were downregulated in tumor samples (circRNA-Sequencing results). circRNAs, circular RNAs; miRNA, microRNA; ceRNA, competing endogenous RNA.
Paper: CircRNA-associated ceRNA network reveals ErbB and Hippo signaling pathways in hypopharyngeal cancer. Chun Feng, et al. Int J Mol Med. 2019 Jan;43(1):127-142. PMC6257835, F6
Pathway figure: Involvement of circRNAs in the ErbB signaling pathway
